Regulon: trpR regulon
Organism: Escherichia coli K-12 MG1655
Source: CoryneRegNet 7
Regulator gene: b4393, DNA-binding transcriptional repressor TrpR

Repressed targets (12):
- aroH (b1704), 3-deoxy-7-phosphoheptulonate synthase, Trp-sensitive: site GTACTAGAGAACTAGTGC and GAACTAGTGCATTAGCTT, experimental (RegulonDB)
Operon starting at b0388
  - aroM (b0390), protein AroM: experimental (RegulonDB)
  - aroL (b0388), shikimate kinase 2: site TCGAAATTGTACTAGTTT and GTACTAGTTTGATGGTAT, experimental (RegulonDB)
  - yaiA (b0389), protein YaiA: experimental (RegulonDB)
Operon starting at b1265
  - trpB (b1261), tryptophan synthase subunit beta: experimental (RegulonDB)
  - trpD (b1263), anthranilate synthase subunit TrpD: experimental (RegulonDB)
  - trpE (b1264), anthranilate synthase subunit TrpE: experimental (RegulonDB)
  - trpA (b1260), tryptophan synthase subunit alpha: experimental (RegulonDB)
  - trpC (b1262), fused indole-3-glycerol phosphate synthase/phosphoribosylanthranilate isomerase: experimental (RegulonDB)
  - trpL (b1265), trp operon leader peptide: site GAACTTGCGTACTAGTTA and GTACTAGTTAACTAGTTC and TAACTAGTTCGATGATTA, experimental (RegulonDB)
- mtr (b3161), tryptophan:H(+) symporter Mtr: site ATTGCACTGTACCAGTAC and GTACCAGTACACGAGTAC, experimental (RegulonDB)
- trpR (b4393), DNA-binding transcriptional repressor TrpR: site GTACTCTTTAGCGAGTAC, experimental (RegulonDB)
